Relations of Homo sapiens Pyruvic acid in INOH, through Pathway Commons
The pairs below are inferred automatically from reactions and complexes. Any citations are for those, not for the pair itself. Where INOH names a whole class, such as kinases, every member is listed, tested or not.

Pyruvic acid is produced from Orthophosphate.